SynGO synapse annotation of Itga3
GO-CAM causal activity model. Organism: Rattus norvegicus.
Rationale: Fig.1: "at DIV21, mature Purkinje cells were positive for both α3 and α5 integrin. α 3 puncta were present on both soma, dendritic shaft and on a subset of spines but with no particular pattern of distribution (Fig 1B). Similarly, staining for integrin α5 was scattered homogeneously over the entire cell, but was prominent on dendritic spines identified by proximity to puncta of bassoon staining (Fig 1A). Integrin β4 staining was also seen on a subset of spines scattered over the dendrites (Fig 1C). Our results suggest that in conditions of mixed cerebellar culture deprived of climbing fibres, integrins are homogeneously distributed over the dendritic tree of Purkinje cells. In order to verify that integrins are present in the postsynaptic regions, we performed a subcellular fractionation of cerebellar cultures according to the method of [27], and found β1 integrin enriched in the synaptoneurosome fraction." 3/7/2018 Pim - Localization to the postsynaptic membrane is derived from the TM domain present in integrin protein and the effect of exposure to peptides applied in the culture medium. - Based on the known transmembrane topology of the protein, the "integral component of ... membrane" term was chosen.. Experimental description: - "E18 embryos were removed by cesarean-section from a terminally CO2-anesthetized pregnant Sprague-Dawley rat. "
Gene products: Itga3

Annotated activities:
1. activity of Itga3 [cell-based assay, confocal microscopy, immunodetection assay: PMID 27518800]
   occurs in: postsynaptic membrane (part of glutamatergic synapse (part of cerebellum)) [PMID 27518800]